Reaction: (R)-mevalonate + NADP(+) = Mevaldate + NADPH
Mass and charge balanced.
Compounds:
- (R)-mevalonate (MNXM1105057; chebi:36464), C6H11O4, charge -1, SMILES C[C@@](O)(CCO)CC(=O)[O-]
- NADP(+) (MNXM5; chebi:58349), C21H25N7O17P3, charge -3, SMILES NC(=O)C1=CC=C[N+]([C@@H]2O[C@H](COP(=O)([O-])OP(=O)([O-])OC[C@H]3O[C@@H](N4C=NC5=C4N=CN=C5N)[C@H](OP(=O)([O-])[O-])[C@@H]3O)[C@@H](O)[C@H]2O)=C1
- Mevaldate (MNXM732495; keggC:C00772), C6H10O4, charge 0, SMILES CC1(O)CC(=O)OC(O)C1
- NADPH (MNXM738702; chebi:57783), C21H26N7O17P3, charge -4, SMILES NC(=O)C1=CN([C@@H]2O[C@H](COP(=O)([O-])OP(=O)([O-])OC[C@H]3O[C@@H](N4C=NC5=C4N=CN=C5N)[C@H](OP(=O)([O-])[O-])[C@@H]3O)[C@@H](O)[C@H]2O)C=CC1

The same reaction in each source database:
- KEGG: (R)-Mevalonate + NADP+ <=> Mevaldate + NADPH + H+

Names: (R)-mevalonate:NADP+ oxidoreductase; alcohol dehydrogenase (NADP(+))
EC numbers: 1.1.1.2 (alcohol dehydrogenase (NADP(+)))
Source identifiers: KEGG R02247
MetaNetX MNXR147585
